Pathway figure: Transforming growth factor beta (TGFB) and inflammation in cancer
Paper: Transforming growth factor beta (TGF-β) and inflammation in cancer. Brian Bierie, et al. Cytokine Growth Factor Rev. ;21(1):49-59. PMC2834863, F2
Automatic matches of the figure's words to Homo sapiens gene names (unchecked): TGFB3, TGFB2, TGFB1

Caption: TGF-β signaling has been shown to regulate many epithelial cell types, however many of the common features of signaling through this pathway have been demonstrated using mammary epithelium. TGF-β has been shown to inhibit epithelial cell proliferation predominantly through Smad dependent regulation of p107 (Rb) activity via regulation of p15INK4B, p16INK4A, p21Cip1 and p27Kip1 expression. In the presence of TGF-β, these cyclin dependent kinase inhibitors are upregulated and Rb remains hypo-phosphorylated thereby blocking cell cycle progression. TGF-β is also known to suppress c-myc expression that would otherwise provide an additional proliferative signal for the epithelium. However, one or more of these mediators are often mis-regulated during tumor progression and this can prevent the cytostatic regulation associated with TGF-β stimulation. In addition to cell cycle regulation, TGF-β is able to promote an epithelial to mesenchymal transition (EMT) that has been associated with increased motility and enhanced carcinoma cell invasion. Further, epithelial and carcinoma cell survival has also been associated with TGF-β signaling. Apoptosis induced by TGF-β can provide an additional level of regulation in favor of tumor suppression. The precise role for TGF-β in each epithelial cell population depends on the specific cell type and context of stimulation. Although non-transformed cells from a given organ under clearly defined conditions will often respond to TGF-β in a similar manner, due to the complex nature of parallel intrinsic and extrinsic signaling unique to the cancer evolution in each patient, it is often difficult to predict the proliferative, EMT, or apoptotic impact of TGF-β signaling in a carcinoma cell population a priori.
